Pathway: phospholipid metabolism
Organism: Escherichia coli O8 (strain IAI1)

Class: Lipid metabolism

Member: Phosphate acyltransferase, gene plsX (ECIAI1_1125), UniProt B7LX24, EC 2.3.1.274
  a fatty acyl-[ACP] + phosphate = an acyl phosphate + holo-[ACP] [RHEA:42292]
  Location: Cytoplasm
  Evidence for the pathway: by sequence model
Member: Glycerol-3-phosphate acyltransferase, gene plsY (ECIAI1_3207), UniProt B7LZK9, EC 2.3.1.15, 2.3.1.n5
  sn-glycerol 3-phosphate + an acyl-CoA = a 1-acyl-sn-glycero-3-phosphate + CoA [RHEA:15325]
  a fatty acyl-[ACP] + sn-glycerol 3-phosphate = a 1-acyl-sn-glycero-3-phosphate + holo-[ACP] [RHEA:42300]
  Location: Cell inner membrane; Multi-pass membrane protein
  Evidence for the pathway: by sequence model
